Text mining of the figure suggests these Homo sapiens genes: ME2, MVD, KLHL27

Caption: An overview of the mevalonate and methylerythritol 4-phosphate pathways in Cannabis sativa. The MEP (A) and MVA (B) pathways both produce terpenoid precursors, as well as the substrate for cannabinoid production, GPP. (A) The MEP pathway begins in the plastid with the condensation of pyruvate and glyceraldehyde 3-phosphate by DXS to produce DXP, prior to a series of enzymatic reactions to produce HDMPP. HDR then converts HDMPP to IPP and DMAPP, serving as the precursor to GPP, GGPP, and subsequently monoterpene and diterpene production. (B) The cytosolic MVA pathway is initiated by the conversion of acetyl-CoA to HMG-CoA and then to MVA, catalysed by the regulated, and rate-limiting enzyme, HMGR. MVA undergoes phosphorylation and then is decarboxylated to produce IPP, which is then converted to FPP as the basis for sesquiterpene and triterpene synthesis, or for GPP production for use in the cannabinoid biosynthesis pathway.
Paper: Cannabis sativa: Interdisciplinary Strategies and Avenues for Medical and Commercial Progression Outside of CBD and THC. Jackson M. J. Oultram, et al. Biomedicines. 2021 Mar;9(3):234. PMC7996784, Figure 2
Pathway figure: Mevalonate and methylerythritol 4-phosphate pathways in Cannabis sativa
